Type: protein
Organism: Homo sapiens

Curated causal relations that act on it:
- AR (Androgen receptor) represses the expression of [this protein] by transcriptional regulation (indirect).
  Evidence (PMID 16630558; Homo sapiens, HEK-293 cell): DHT and overexpression of androgen receptor (AR) suppressed [this protein] promoter activity and [this protein]-mediated catalysis in kidney-derived HEK293 cells.

Regulated entity: CYP7B1
Identifier: O75881
Protein name: Cytochrome P450 7B1